Human-GEM: Glycosphingolipid biosynthesis-lacto and neolacto series
Organism: Homo sapiens
51 reactions and 27 genes.

1. UDP-GlcNAc:betaGal beta-1,3-N-acetylglucosaminyltransferase (LacCer pool) (MAR00859), EC 2.4.1.206
   LacCer pool + UDP-N-acetylglucosamine => H+ + lc3Cer + UDP  (cytosol)
   Genes: B3GNT5
   KEGG R05971

2. N-acetyl-beta-D-glucosaminide beta-(1,3)-galactosyltransferase (lc3Cer) (MAR00860), EC 2.4.1.86
   lc3Cer + UDP-galactose => H+ + lc4Cer + UDP  (cytosol)
   Genes: B3GALT2 or B3GALT1 or B3GALT5
   KEGG R06006; MetaNetX MNXR190178

3. N-acetyllactosaminide alpha-2,3-sialyltransferase (lc4Cer to 3-isoLM1) (MAR00861), EC 2.4.3.6
   CMP-N-acetylneuraminate + lc4Cer => 3-isoLM1 + CMP  (cytosol)
   Genes: ST3GAL4 or ST3GAL3
   KEGG R06153

4. 3-galactosyl-N-acetylglucosaminide 4-alpha-L-fucosyltransferase (3-isoLM1) (MAR00862), EC 2.4.1.65
   3-isoLM1 + GDP-L-fucose => fuc-3-isoLM1 + GDP + H+  (cytosol)
   Genes: FUT5 or FUT6 or FUT3
   KEGG R06165; MetaNetX MNXR110044

5. 3-galactosyl-N-acetylglucosaminide 4-alpha-L-fucosyltransferase (lc4Cer) (MAR00863), EC 2.4.1.65
   GDP-L-fucose + lc4Cer => fuc-Lc4Cer + GDP + H+  (cytosol)
   Genes: FUT5 or FUT6 or FUT3
   KEGG R06155

6. type 1 galactoside alpha-(1,2)-fucosyltransferase (lc4Cer to IV2Fuc-Lc4Cer) (MAR00864), EC 2.4.1.69
   GDP-L-fucose + lc4Cer => GDP + H+ + IV2Fuc-Lc4Cer  (cytosol)
   Genes: FUT1 or FUT2
   KEGG R06156

7. IV2Fuc-Lc4Cer to G00042 conversion (MAR00867), EC 2.4.1.40
   IV2Fuc-Lc4Cer + UDP-N-acetyl-D-galactosamine => H+ + type I A glycolipid + UDP  (cytosol)
   Genes: ABO
   KEGG R06167; MetaNetX MNXR110046

8. 3-galactosyl-N-acetylglucosaminide 4-alpha-L-fucosyltransferase (type I A glycolipid) (MAR00870), EC 2.4.1.65
   GDP-L-fucose + type I A glycolipid => fucacgalfucgalacglcgalgluside heparan sulfate + GDP + H+  (cytosol)
   Genes: FUT5 or FUT6 or FUT3
   KEGG R06162; MetaNetX MNXR110041

9. fucosylgalactoside 3-alpha-galactosyltransferase (IV2Fuc-Lc4Cer) (MAR00868), EC 2.4.1.37
   IV2Fuc-Lc4Cer + UDP-galactose => H+ + type I B glycolipid + UDP  (cytosol)
   Genes: ABO
   KEGG R06168

10. 3-galactosyl-N-acetylglucosaminide 4-alpha-L-fucosyltransferase (G00040) (MAR00873), EC 2.4.1.65
   G00040 + GDP + H+ <=> GDP-L-fucose + type I B glycolipid  (cytosol)
   Genes: FUT5 or FUT3
   KEGG R06164; MetaNetX MNXR110043

11. Galactoside alpha-1,2-L-fucosyltransferase (MAR00866), EC 2.4.1.69
   G00038 + GDP-L-fucose => GDP + H+ + type I B glycolipid  (cytosol)
   Genes: FUT1 or FUT2
   KEGG R06170; MetaNetX MNXR110048

12. 3-galactosyl-N-acetylglucosaminide 4-alpha-L-fucosyltransferase (IV2Fuc-Lc4Cer) (MAR00871), EC 2.4.1.65
   GDP-L-fucose + IV2Fuc-Lc4Cer => GDP + H+ + IV2Fuc,III4Fuc-Lc4Cer  (cytosol)
   Genes: FUT5 or FUT6 or FUT3
   KEGG R06163; MetaNetX MNXR110042

13. 4-galactosyl-N-acetylglucosaminide 3-alpha-L-fucosyltransferase (sialyl-3-paragloboside) (MAR00878), EC 2.4.1.152, 2.4.1.-
   GDP-L-fucose + sialyl-3-paragloboside => GDP + H+ + IV3NeuAc,III3Fuc-nLc4Cer  (cytosol)
   Genes: FUT9 or FUT7 or FUT4
   KEGG R06075

14. type 1 galactoside alpha-(1,2)-fucosyltransferase (nLc5Cer(G00051)) (MAR00880), EC 2.4.1.69
   GDP-L-fucose + nLc5Cer(G00051) => GDP + H+ + type II B antigen  (cytosol)
   Genes: FUT1 or FUT2
   KEGG R06027; MetaNetX MNXR109991

15. 4-galactosyl-N-acetylglucosaminide 3-alpha-L-fucosyltransferase (IV2Fuc-nLc4Cer) (MAR00882), EC 2.4.1.152, 2.4.1.-
   GDP-L-fucose + IV2Fuc-nLc4Cer => GDP + H+ + III3,IV2Fuc-nLc4Cer  (cytosol)
   Genes: FUT9 or FUT7 or FUT4
   KEGG R06095

16. type 1 galactoside alpha-(1,2)-fucosyltransferase (paragloboside) (MAR00883), EC 2.4.1.69
   GDP-L-fucose + paragloboside => GDP + H+ + IV2Fuc-nLc4Cer  (cytosol)
   Genes: FUT1 or FUT2
   KEGG R06024

17. fucosylgalactoside 3-alpha-galactosyltransferase (IV2Fuc-nLc4Cer) (MAR00881), EC 2.4.1.37
   IV2Fuc-nLc4Cer + UDP-galactose => H+ + type II B antigen + UDP  (cytosol)
   Genes: ABO
   KEGG R06029; MetaNetX MNXR109993

18. IV2Fuc-nLc4Cer to type II A antigen conversion (MAR00884), EC 2.4.1.40
   IV2Fuc-nLc4Cer + UDP-N-acetyl-D-galactosamine => H+ + type II A antigen + UDP  (cytosol)
   Genes: ABO
   KEGG R06187; MetaNetX MNXR110055

19. type II A antigen to G00057 conversion (MAR00885), EC 2.4.1.-
   type II A antigen + UDP-galactose => G00057 + H+ + UDP  (cytosol)
   KEGG R06198; MetaNetX MNXR110063

20. type 1 galactoside alpha-(1,2)-fucosyltransferase (G00057) (MAR00886), EC 2.4.1.69
   G00057 + GDP-L-fucose => GDP + H+ + type III H glycolipid  (cytosol)
   Genes: FUT1 or FUT2
   KEGG R06031; MetaNetX MNXR109995

21. G00058 to G00059 conversion (MAR00887), EC 2.4.1.40
   type III H glycolipid + UDP-N-acetyl-D-galactosamine => H+ + type III A glycolipid + UDP  (cytosol)
   Genes: ABO
   KEGG R06197

22. 4-galactosyl-N-acetylglucosaminide 3-alpha-L-fucosyltransferase (paragloboside) (MAR00888), EC 2.4.1.152, 2.4.1.65, 2.4.1.-
   GDP-L-fucose + paragloboside => GDP + H+ + III3Fuc-nLc4Cer  (cytosol)
   Genes: FUT5 or FUT6 or FUT3 or FUT9 or FUT4
   KEGG R06025

23. 4-galactosyl-N-acetylglucosaminide 3-alpha-L-fucosyltransferase (nLc8Cer) (MAR00893), EC 2.4.1.152, 2.4.1.65, 2.4.1.-
   GDP-L-fucose + nLc8Cer => G00084 + GDP + H+  (cytosol)
   Genes: FUT5 or FUT6 or FUT3 or FUT9 or FUT4
   KEGG R06039; MetaNetX MNXR110000

24. 4-galactosyl-N-acetylglucosaminide 3-alpha-L-fucosyltransferase (G00084) (MAR00894), EC 2.4.1.152, 2.4.1.65, 2.4.1.-
   G00084 + GDP-L-fucose => G00085 + GDP + H+  (cytosol)
   Genes: FUT5 or FUT6 or FUT3 or FUT9 or FUT4
   KEGG R06222; MetaNetX MNXR110077

25. 4-galactosyl-N-acetylglucosaminide 3-alpha-L-fucosyltransferase (G00085) (MAR00895), EC 2.4.1.152, 2.4.1.65, 2.4.1.-
   G00085 + GDP-L-fucose => G00086 + GDP + H+  (cytosol)
   Genes: FUT5 or FUT6 or FUT3 or FUT9 or FUT4
   KEGG R06224; MetaNetX MNXR110078

26. 4-galactosyl-N-acetylglucosaminide 3-alpha-L-fucosyltransferase (nLc6Cer to V3Fuc-nLc6Cer) (MAR00896), EC 2.4.1.152, 2.4.1.65, 2.4.1.-
   GDP-L-fucose + nLc6Cer => GDP + H+ + V3Fuc-nLc6Cer  (cytosol)
   Genes: FUT5 or FUT6 or FUT3 or FUT9 or FUT4
   KEGG R06038; MetaNetX MNXR109999

27. 4-galactosyl-N-acetylglucosaminide 3-alpha-L-fucosyltransferase (V3Fuc-nLc6Cer) (MAR00897), EC 2.4.1.152, 2.4.1.65, 2.4.1.-
   GDP-L-fucose + V3Fuc-nLc6Cer => GDP + H+ + V3Fuc,III3Fuc-nLc6Cer  (cytosol)
   Genes: FUT5 or FUT6 or FUT3 or FUT9 or FUT4
   KEGG R06221; MetaNetX MNXR153642

28. type 1 galactoside alpha-(1,2)-fucosyltransferase (nLc6Cer) (MAR00898), EC 2.4.1.69
   GDP-L-fucose + nLc6Cer => GDP + H+ + VI2Fuc-nLc6  (cytosol)
   Genes: FUT1 or FUT2
   KEGG R06035; MetaNetX MNXR109997

29. 4-galactosyl-N-acetylglucosaminide 3-alpha-L-fucosyltransferase (VI2Fuc-nLc6) (MAR00899), EC 2.4.1.152, 2.4.1.65, 2.4.1.-
   GDP-L-fucose + VI2Fuc-nLc6 => G00081 + GDP + H+  (cytosol)
   Genes: FUT5 or FUT6 or FUT3 or FUT9 or FUT4
   KEGG R06076; MetaNetX MNXR110017

30. 4-galactosyl-N-acetylglucosaminide 3-alpha-L-fucosyltransferase (G00081) (MAR00900), EC 2.4.1.152, 2.4.1.65, 2.4.1.-
   G00081 + GDP-L-fucose => G00082 + GDP + H+  (cytosol)
   Genes: FUT5 or FUT6 or FUT3 or FUT9 or FUT4
   KEGG R06227; MetaNetX MNXR110080

31. fucosylgalactoside 3-alpha-galactosyltransferase (UDP-galactose) (MAR00901), EC 2.4.1.37
   UDP-galactose + VI2Fuc-nLc6 => G00083 + H+ + UDP  (cytosol)
   Genes: ABO
   KEGG R06190; MetaNetX MNXR110057

32. UDP-N-acetyl-D-galactosamine to G00072 conversion (MAR00902), EC 2.4.1.40
   UDP-N-acetyl-D-galactosamine + VI2Fuc-nLc6 => G00072 + H+ + UDP  (cytosol)
   Genes: ABO
   KEGG R06193; MetaNetX MNXR110060

33. G00072 to G00073 conversion (MAR00903), EC 2.4.1.-
   G00072 + UDP-galactose => G00073 + H+ + UDP  (cytosol)
   KEGG R06192; MetaNetX MNXR110059

34. type 1 galactoside alpha-(1,2)-fucosyltransferase (G00073) (MAR00904), EC 2.4.1.69
   G00073 + GDP-L-fucose => G00074 + GDP + H+  (cytosol)
   Genes: FUT1 or FUT2
   KEGG R06041; MetaNetX MNXR110001

35. G00074 to type IIIAb conversion (MAR00905), EC 2.4.1.40
   G00074 + UDP-N-acetyl-D-galactosamine => H+ + type IIIAb + UDP  (cytosol)
   Genes: ABO
   KEGG R06191; MetaNetX MNXR110058

36. type 1 galactoside alpha-(1,2)-fucosyltransferase (iso-nLc8Cer) (MAR00908), EC 2.4.1.69
   GDP-L-fucose + iso-nLc8Cer => GDP + H+ + monofucosyllactoisooctaosylceramide  (cytosol)
   Genes: FUT1 or FUT2
   KEGG R06085

37. type 1 galactoside alpha-(1,2)-fucosyltransferase (monofucosyllactoisooctaosylceramide) (MAR00909), EC 2.4.1.69
   GDP-L-fucose + monofucosyllactoisooctaosylceramide => G00079 + GDP + H+  (cytosol)
   Genes: FUT1 or FUT2
   KEGG R06086

38. 4-galactosyl-N-acetylglucosaminide 3-alpha-L-fucosyltransferase (nLc6Cer to III3Fuc-nLc6Cer) (MAR00911), EC 2.4.1.152, 2.4.1.65, 2.4.1.-
   GDP-L-fucose + nLc6Cer => GDP + H+ + III3Fuc-nLc6Cer  (cytosol)
   Genes: FUT5 or FUT6 or FUT3 or FUT9 or FUT4
   KEGG R06230; MetaNetX MNXR110081

39. N-acetyllactosaminide 3-alpha-galactosyltransferase (lc4Cer) (MAR00865), EC 2.4.1.87
   lc4Cer + UDP-galactose => G00038 + H+ + UDP  (cytosol)
   Genes: GBGT1
   KEGG R06169; MetaNetX MNXR110047

40. beta-1,4-galactosyltransferase (lc3Cer) (MAR00875), EC 2.4.1.-
   lc3Cer + UDP-galactose => H+ + paragloboside + UDP  (cytosol)
   Genes: B4GALT1 or B4GALT2 or B4GALT4 or B4GALT3
   KEGG R05977

41. ST3 beta-galactoside alpha-2,3-sialyltransferase (paragloboside) (MAR00876), EC 2.4.3.6
   CMP-N-acetylneuraminate + paragloboside => CMP + H+ + sialyl-3-paragloboside  (cytosol)
   Genes: ST3GAL6
   KEGG R06026

42. ST8 alpha-N-acetyl-neuraminide alpha-2,8-sialyltransferase (sialyl-3-paragloboside) (MAR00877), EC 2.4.3.8
   CMP-N-acetylneuraminate + sialyl-3-paragloboside => 3,8-LD1 + CMP + H+  (cytosol)
   Genes: ST8SIA1
   KEGG R06032

43. N-acetyllactosaminide 3-alpha-galactosyltransferase (paragloboside) (MAR00879), EC 2.4.1.87
   paragloboside + UDP-galactose => H+ + nLc5Cer(G00051) + UDP  (cytosol)
   Genes: GBGT1
   KEGG R05978; MetaNetX MNXR109969

44. N-acetyllactosaminide beta-1,3-N-acetylglucosaminyltransferase (paragloboside) (MAR00889), EC 2.4.1.149, 2.4.1.-
   paragloboside + UDP-N-acetylglucosamine => H+ + nLc5Cer + UDP  (cytosol)
   Genes: B3GNT2 or B3GNT4 or B3GNT3
   KEGG R05975

45. beta-1,4-galactosyltransferase (nLc5Cer) (MAR00890), EC 2.4.1.-
   nLc5Cer + UDP-galactose => H+ + nLc6Cer + UDP  (cytosol)
   Genes: B4GALT1 or B4GALT2 or B4GALT4 or B4GALT3
   KEGG R06033; MetaNetX MNXR109996

46. N-acetyllactosaminide beta-1,3-N-acetylglucosaminyltransferase (nLc6Cer) (MAR00891), EC 2.4.1.149, 2.4.1.-
   nLc6Cer + UDP-N-acetylglucosamine => H+ + nLc7Cer + UDP  (cytosol)
   Genes: B3GNT2 or B4GAT1 or B3GNT4 or B3GNT3
   KEGG R05974; MetaNetX MNXR109967
   Note: B4GAT1 association uncertain: conflicting evidence (iGnT activity in 10.1073/pnas.94.26.14294, none in 10.7554/eLife.03941)

47. beta-1,4-galactosyltransferase (nLc7Cer) (MAR00892), EC 2.4.1.-
   nLc7Cer + UDP-galactose => H+ + nLc8Cer + UDP  (cytosol)
   KEGG R06097

48. glucosaminyl (N-acetyl) transferase 2 (I blood group) (nLc6Cer) (MAR00906), EC 2.4.1.150
   nLc6Cer + UDP-N-acetylglucosamine => G00077 + H+ + UDP  (cytosol)
   Genes: GCNT2
   KEGG R06189; MetaNetX MNXR110056

49. G00077 to iso-nLc8Cer conversion (MAR00907), EC 2.4.1.-
   G00077 + UDP-galactose => H+ + iso-nLc8Cer + UDP  (cytosol)
   KEGG R06021; MetaNetX MNXR109988

50. ST3 beta-galactoside alpha-2,3-sialyltransferase (nLc6Cer) (MAR00910), EC 2.4.3.6
   CMP-N-acetylneuraminate + nLc6Cer => CMP + H+ + VI3NeuAc-nLc6Cer  (cytosol)
   Genes: ST3GAL6
   KEGG R06037; MetaNetX MNXR109998

51. UDP-alpha-D-galactose:sphingosine 1-beta-galactosyltransferase (MAR00912), EC 2.4.1.23
   sphingosine + UDP-galactose <=> H+ + psychosine + UDP  (cytosol)
   Rhea 19485; KEGG R01928; MetaNetX MNXR197830